Pyruvate metabolism in Xylella fastidiosa
Subsystem of Oliveira2022 - GSM Model of the Xylella fastidiosa’s_iMS508 (BioModels MODEL2205020002), a genome-scale metabolic model of Xylella fastidiosa. It holds 13 reactions and 12 genes.

1. (S)-Malate+NADP+<=>Pyruvate+CO2+NADPH+H+ (R00216__cytop), EC 1.1.1.40
   (S)-Malate + NADP+ ⇌ NADPH + CO2 + Pyruvate + H+  (cytoplasmic)
   Genes: B9J09_RS09705
   KEGG R00216

2. ATP+Pyruvate+H2O=>AMP+Phosphoenolpyruvate+Orthophosphate (R00199__cytop), EC 2.7.9.2
   ATP + H2O + Pyruvate → Phosphoenolpyruvate + AMP + Orthophosphate  (cytoplasmic)
   Genes: B9J09_RS08375
   KEGG R00199

3. ADP+Phosphoenolpyruvate=>ATP+Pyruvate (R00200__cytop), EC 2.7.1.40
   ADP + Phosphoenolpyruvate → ATP + Pyruvate  (cytoplasmic)
   Genes: B9J09_RS10375
   KEGG R00200

4. (R)-S-Lactoylglutathione<=>Glutathione+Methylglyoxal (R02530__cytop), EC 4.4.1.5
   (R)-S-Lactoylglutathione ⇌ Methylglyoxal + Glutathione  (cytoplasmic)
   Genes: B9J09_RS07795
   KEGG R02530

5. (S)-Malate+FAD=>Oxaloacetate+FADH2 (R01257__cytop), EC 1.1.5.4
   (S)-Malate + FAD → Oxaloacetate + FADH2  (cytoplasmic)
   Genes: B9J09_RS09865
   KEGG R01257

6. (S)-Malate+NAD+<=>Oxaloacetate+NADH+H+ (R00342__cytop), EC 1.1.1.299, 1.1.1.37
   (S)-Malate + NAD+ ⇌ Oxaloacetate + NADH + H+  (cytoplasmic)
   Genes: B9J09_RS08665
   KEGG R00342

7. Oxaloacetate=>Pyruvate+CO2 (R00217__cytop), EC 1.1.1.38, 1.1.1.40, 4.1.1.112
   Oxaloacetate → CO2 + Pyruvate  (cytoplasmic)
   Genes: B9J09_RS09705
   KEGG R00217

8. (S)-Malate<=>Fumarate+H2O (R01082__cytop), EC 4.2.1.2
   (S)-Malate ⇌ Fumarate + H2O  (cytoplasmic)
   Genes: B9J09_RS07090 or B9J09_RS05675
   KEGG R01082

9. (R)-S-Lactoylglutathione+H2O=>Glutathione+(R)-Lactate (R01736__cytop), EC 3.1.2.6
   H2O + (R)-S-Lactoylglutathione → Glutathione + (R)-Lactate  (cytoplasmic)
   Genes: gloB
   KEGG R01736

10. ATP+Acetate<=>Diphosphate+Acetyladenylate (R00316__cytop), EC 6.2.1.1
   Acetate + ATP ⇌ Diphosphate + Acetyl adenylate  (cytoplasmic)
   Genes: B9J09_RS03670
   KEGG R00316

11. Acetyladenylate+CoA=>AMP+Acetyl-CoA (R00236__cytop), EC 6.2.1.1
   CoA + Acetyl adenylate → AMP + Acetyl-CoA  (cytoplasmic)
   Genes: B9J09_RS03670
   KEGG R00236

12. Acetyl-CoA+3-Methyl-2-oxobutanoicacid+H2O=>alpha-Isopropylmalate+CoA (R01213__cytop), EC 2.3.3.13
   H2O + 3-Methyl-2-oxobutanoic acid + Acetyl-CoA → CoA + alpha-Isopropylmalate  (cytoplasmic)
   Genes: leuA
   KEGG R01213

13. ATP+Acetyl-CoA+HCO3-+H+=>ADP+Orthophosphate+Malonyl-CoA (R00742__cytop), EC 6.4.1.2
   ATP + HCO3- + H+ + Acetyl-CoA → ADP + Orthophosphate + Malonyl-CoA  (cytoplasmic)
   Genes: B9J09_RS00210
   KEGG R00742

Genes: B9J09_RS09705, B9J09_RS08375, B9J09_RS07795, B9J09_RS09865, leuA, B9J09_RS07090, B9J09_RS05675, B9J09_RS10375, B9J09_RS00210, gloB, B9J09_RS03670, B9J09_RS08665